isoflavonoid biosynthesis I (MetaCyc pathway; reactions matched in BKMS-react)

1. S-adenosyl-L-methionine + isoliquiritigenin = S-adenosyl-L-homocysteine + 2'-O-methylisoliquiritigenin
   enzyme: isoliquiritigenin 2'-O-methyltransferase (EC 2.1.1.154)
   note: natural substrates
   ids: KEGG R07242; MetaCyc RXN-3501; SABIO-RK 8603; BRENDA BR48505
2. S-adenosyl-L-methionine + 7,4'-dihydroxyisoflavone = S-adenosyl-L-homocysteine + 4'-hydroxy-7-methoxyisoflavone
   enzyme: flavonoid 7-O-methyltransferase (EC 2.1.1.B75); isoflavone 7-O-methyltransferase (EC 2.1.1.150)
   note: Isoflavone O-methylation is a key reaction for the formation of pterocarpan phytoalexins such as medicarpin. Isoflavone specific O-methyltransferases have been purified expressing a high in vitro affinity for the methylation of the A-ring 7-hydroxyl group of daidzein.  The resulting product, isoformononetin (7-O-methyldaidzein), is a rare naturally occurring compound which is unlikely to be involved in the formation of medicarpin. No products of the 7-O-methylation of daidzein have been demonstrated to accumulate in elicited alfalfa cell cultures suggesting that this reaction may not occur in vivo.  Recently, a daidzein-7-O-methyltransferase (D7OMT) has been purified from Glycyrrhiza echinata. |CITS: [12610212]| The distinct biochemistry of D7OMT and the distant phylogenetic relationship to another O-methyltransferase (2,7,4'-trihydroxyisoflavanone 4'-O-methyltransferase  - HI4'OMT)  acting specifically on 2,7,4'-trihydroxyisoflavanone implies a new scheme of formonetin biosynthesis  which excludes the 4-O-methylation of daidzein.; natural substrates, protein
   ids: KEGG R07724; MetaCyc RXN-3481; BRENDA BS413574
3. 2,4',7-trihydroxyisoflavanone = daidzein + H2O
   enzyme: 2-hydroxyisoflavanone dehydratase (EC 4.2.1.105)
   note: natural substrates
   ids: KEGG R07317; MetaCyc RXN-3284; SABIO-RK 8492; BRENDA BR48537
4. 4,2',4'-trihydroxychalcone = (2S)-4',7-dihydroxyflavanone
   enzyme: chalcone isomerase (EC 5.5.1.6) [Arabidopsis thaliana CHI1, CHI2, CHI3]
   note: chalcone isomerase; Functional and structural studies have indicated that chalcone isomerase, catalyzing the first step towards isoflavonoids, accelerates the stereochemically defined intramolecular cyclization of chalcones into biologically active (2S)-flavanones by selectively binding an ionized chalcone in a conformation conducive to ring closure in a diffusion-controlled reaction.; natural substrates
   ids: KEGG R06556; MetaCyc RXN-3221; SABIO-RK 6132; BRENDA BS1265,BS379031,BS444831
5. (2S)-liquiritigenin + reduced [NADPH-hemoprotein reductase] + dioxygen = (2R,3S)-2,4,7-trihydroxyisoflavanone + oxidized [NADPH-hemoprotein reductase] + H2O
   enzyme: 2-hydroxyisoflavanone synthase (EC 1.14.14.87)
   note: natural substrates, generic, protein
   ids: MetaCyc RXN-3283
Gene names in square brackets are Swiss-Prot proteins with that EC number.